Text mining of the figure suggests these Homo sapiens genes: LRP5, LRP6, CTNNB1, MIR1246, MIR9-2, MIR544A, APC, EGF, SMO, MTOR, BMI1, SOX2, NANOG, CD44, MMP7, HOXA5, SMYD3, SUFU

Caption: The summary of potential therapeutic targets. Abbreviations: ALDH, aldehyde dehydrogenase; AMPK, 5′AMP-activated protein kinase; BMI-1, B-lymphoma Mo-MLV insertion region 1; CD44, cluster of differentiation 44; EGF, epidermal growth factor; GLI, transcription factor GLI; GRP48, G Protein Coupled Receptor 48; GSK3β, glycogen synthase kinase-3β; HER2, human epidermal growth factor receptor 2; Hh, hedgehog signalling pathway; Hoxa5, homeobox A5; IL-1,-6, interleukin-1,-6; LRP5/6, Low-density lipoprotein receptor-related protein 5; MMP-7, Matrix Metalloprotease-7; mTOR, mammalian target of rapamycin; MYC, MYC MYC transcription factor; NF-κB, nuclear factor κB; PD-1, programmed death receptor-1; PD-L1, programmed death receptor-1 ligand; PI3K, phosphatidylinositol 3-kinases; PTCH1, receptor called Patched 1; SMO, signal transducer called Smoothened; SMYD3, SET and MYND domain containing 3; SUFU, cytoplasmic protein; TCF1, T cell factor 1; TNF-α, tumour necrosis factor α; TNFR, tumour necrosis factor receptor; Wnt, Wnt signalling pathway
Paper: Characteristics of Cancer Stem Cells and Their Potential Role in Endometrial Cancer. Karolina Frąszczak, et al. Cancers (Basel). 2024 Mar;16(6). PMC10969160, F1
Pathway figure: Summary of potential therapeutic targets
